NMN Module Is a Fine Tuner of Nodule NumberNIN and miR172c are positive regulators of nodulation, and NNC1 is a repressor of nodulation
The NMN Module Conducts Nodule Number Orchestra. Zhijuan Wang, et al. iScience. 2020 Feb 21;23(2):100825. PMC6976932, F1

NMN Module Is a Fine Tuner of Nodule NumberNIN and miR172c are positive regulators of nodulation, and NNC1 is a repressor of nodulation. The NMN module integrates both nodulation signaling and AON signaling pathways to systemically control nodule number in legumes. In low-nitrogen conditions, plant exudes flavonoid signals from its root, which are perceived by rhizobia to induce the production of Nod factors. The Nod factors are perceived by the Nod factor receptors (NFR1α and NFR5α in soybean) localized in the plasma membrane of root hair and activate NF signaling pathway. The transcription factors, such as GmNINa in soybean, are induced by NF signaling to activate the expression of miR172c, which then represses NNC1 expression by cleaving its mRNA. NNC1 in turn downregulates the expression of miR172c or interacts with GmNINa to repress its binding to miR172c to form a negative feedback loop. GmNINa and NNC1 activate or repress the expression of GmRIC1 and GmRIC2 in soybean. GmNINa can promote the transcription of GmRIC1 and GmRIC2 alone and/or through alleviating NNC1 inhibition on GmRIC1 and GmRIC2 by activating miR172c. The CLE peptides are transported to the shoot to activate the nodulation autoregulation receptor, GmNARK in soybean, SUNN in Medicago, and HAR1 in Lotus. The activation of AON produces the SDIs, including cytokinins, miR2111, or other factors, which are transported to the root to inhibit the expression of NIN and GmNINa, leading to suppression of the downstream nodulation genes (e.g., EOND40s) that regulate nodulation. In high-nitrogen conditions, nitrogen induces the subcellular localization of NLP1 in Medicago and NRSYM1 in Lotus from cytoplasm to nucleus. NLP1 interacts with NIN to repress its activation of downstream target genes. NRSYM1 promotes production of CLE peptides to activate AON.

Automatic matches of the figure's words to Homo sapiens gene names (unchecked): NIN
